Pathway: ethanolamine degradation
Organism: Pseudomonas putida (strain ATCC 47054 / DSM 6125 / CFBP 8728 / NCIMB 11950 / KT2440)

Class: Amine and polyamine degradation

Member: Ethanolamine ammonia-lyase small subunit, gene eutC (PP_0542), UniProt Q88QF2, EC 4.3.1.7
  ethanolamine = acetaldehyde + NH4(+) [RHEA:15313]
  Cofactors: adenosylcob(III)alamin
  Location: Bacterial microcompartment
  Evidence for the pathway: by sequence model
